Organism: Homo sapiens
Source: DisGeNet, disease

Members (2):
CLCN5, PHEX

Category: Rickets, X-Linked Hypophosphatemic